Automatic matches of the figure's words to Homo sapiens gene names (unchecked): CCR5, CX3CL1, CXCR1, IL1B, CCL4, CCL5, CCL20, CXCL12, AR

Caption: PPI analyse of HD11 cells treated with hypoxia for 48 h. (A)PPI network diagram and module identification constructed using HYP48 group DEGs. The color gradient shifting towards red indicates more significantly up-regulated DEGs, whereas the color gradient shifting towards blue indicates more significantly down-regulated DEGs. Larger nodes correspond to genes with a higher number of connections to other nodes, while smaller nodes correspond to genes with fewer connections. The dashed areas emphasize five significant sub-networks and the significantly altered KEGG pathways enriched by the genes within these sub-networks (P < 0.05; Module I: pink, Module II: yellow, Module III: green, Module IV: blue, Module V: red). (B) Hub Genes selected via MCC topological analysis method
Paper: Functional and transcriptional responses of chicken macrophages to hypoxia. Duanduan Li, et al. Poult Sci. 2025 Dec;104(12). PMC12747202, F8
Pathway figure: PPI analyse of HD11 cells treated with hypoxia for 48 h
